Organism: Homo sapiens

Regulation collected from pathway and interaction resources:
1. ATR (Serine/threonine-protein kinase ATR) acts on [this gene product] [SPIKE; PMID 18077418]
2. Signalling regulators without a cited paper, each acts on [this gene product]: ATM [SPIKE]
3. MYC (Myc proto-oncogene protein) induces transcription of [this gene product] [DoRothEA-A, ENCODE-proximal, HOCOMOCO, HTRI, HTRIdb, JASPAR, RegNetwork, TRED, DoRothEA confidence A; PMID 12695333]
4. Binding partners, no direction known: [this gene product] [HINT, HuRI; PMID 36563792]; CCNDBP1 [InnateDB, IntAct; PMID 25416956, 31515488]

Intercellular roles and location: intracellular, transmembrane

Target: AMPD2
Identifier: Q01433
Protein name: AMP deaminase 2